Organism: Homo sapiens

Components:
YPEL5 (Protein yippee-like 5, UniProt P62699)
RANBP10 (Ran-binding protein 10, UniProt Q6VN20), 1 copy
MAEA (E3 ubiquitin-protein transferase MAEA, UniProt Q7L5Y9)
ARMC8 (Armadillo repeat-containing protein 8, UniProt Q8IUR7), 1 copy
GID4 (Glucose-induced degradation protein 4 homolog, UniProt Q8IVV7), 1 copy
WDR26 (WD repeat-containing protein 26, UniProt Q9H7D7)
RMND5A (E3 ubiquitin-protein transferase RMND5A, UniProt Q9H871)
GID8 (Glucose-induced degradation protein 8 homolog, UniProt Q9NWU2), 1 copy
MKLN1 (Muskelin, UniProt Q9UL63)

hu.MAP: huMAP3_04239.1
Evidence: biological system reconstruction evidence based on inference from background scientific knowledge used in manual assertion (ECO:0005547)
References: PMID 33905682, PMID 35682545

Complex: GID E3 ubiquitin ligase complex, RMND5A-RANBP10 variant
Complex Portal accession: CPX-7902
Also called: C-terminal to LisH complex; CTLH complex; Glucose-induced degradation deficient complex

E3 ubiquitin ligase complex that triggers polyubiquitylation and subsequent proteasomal degradation of selected substrates. The complex functions as a specific N-recognin of the Pro/N-degron pathway, binding substrates with N-terminal proline residues.

Properties: A scaffold formed by RanBP10-GID8-ARMC8 binds the Gid2/RMND5A and Gid9/MAEA RING heterodimer, and the GID4 substrate receptor. WDR26 has the ability to stimulate oligomeric complex formation. The RING domain heterodimer binds the E2 enzyme UBE2H (P62256) and stimulates E2-catalyzed ubiquitin transfer to a recruited substrate. Tetrameric MKLN1 directly binds to RanBP10-GID8.

Gene Ontology: GID complex (GO:0034657); proteasome-mediated ubiquitin-dependent protein catabolic process (GO:0043161); ubiquitin binding (GO:0043130); ubiquitin protein ligase activity (GO:0061630)